Organism: Canis lupus familiaris (Dog) (Canis familiaris)

Sub-pathway: IMP from hypoxanthine
Step 1 of 1: Hypoxanthine-guanine phosphoribosyltransferase, gene HPRT1, UniProt Q6WIT9, EC 2.4.2.8
  hypoxanthine + 5-phospho-alpha-D-ribose 1-diphosphate => IMP + diphosphate [RHEA:17973]
  guanine + 5-phospho-alpha-D-ribose 1-diphosphate => GMP + diphosphate [RHEA:25424]
  Cofactors: Mg(2+)
  Location: Cytoplasm

Pathway: IMP biosynthesis via salvage pathway (purine metabolism) in Canis lupus familiaris (Dog) (Canis familiaris).
